A biochemical reaction

[Equation]
S-Adenosyl-L-methionine + N,N-Dimethylglycine <=> S-Adenosyl-L-homocysteine + Betaine

[Compounds]
- S-Adenosyl-L-methionine (C00019, C15H22N6O5S)
- S-Adenosyl-L-homocysteine (C00021, C14H20N6O5S)
- Betaine (C00719, C5H11NO2)
- N,N-Dimethylglycine (C01026, C4H9NO2)

[Substrate-product pairs]
- S-Adenosyl-L-methionine / S-Adenosyl-L-homocysteine (RC00003)
- Betaine / N,N-Dimethylglycine (RC00496)

[Pathways]
- Glycine, serine and threonine metabolism (map00260)
- Metabolic pathways (map01100)

The reaction described above: S-adenosyl-L-methionine:N,N-dimethylglycine N-methyltransferase
KEGG reaction R07244

[Enzymes]
- sarcosine/dimethylglycine N-methyltransferase (EC 2.1.1.157)
- dimethylglycine N-methyltransferase (EC 2.1.1.161)
- glycine/sarcosine/dimethylglycine N-methyltransferase (EC 2.1.1.162)

[Orthologs]
- dimethylglycine N-methyltransferase (bsmB, K13042)

[Cross-references]
- RHEA: 10075
